Reaction: NAD(+) (CHEBI:15846) + primary alcohol (CHEBI:15734) => hydron (CHEBI:15378) + NADH (CHEBI:16908) + aldehyde (CHEBI:17478)

Mechanism proposal 1 (rating 3 of 3): The enzyme is able to oxidise alcohol using concomitant reduction of NAD+. The substrate binds to a zinc ion at the active site, which allows deprotonation of the OH group by Ser 48 and His 51 in a proton relay system, because the zinc ion stabilises the oxyanion thus reducing the pKa of the OH to around 8.4. This allows hydride transfer from C2 to the NAD+ with the oxygen lone pair overlapping with the sigma* orbital of C2 to create the double bond that characterises the product.
Step 1. Bulk water initiates the deprotonation of Ser48 via His51, the ribose ring of NAD377. Ser48 deprotonates the alcohol group, which is activated by Zn(II), initiating hydride transfer to NAD377.
Chemical components: bimolecular nucleophilic addition, overall reactant used, overall product formed, hydride transfer, proton relay, proton transfer, hydride relay, bimolecular elimination, native state of enzyme regenerated
References: (PMID:6754727); (PMID:10529241); (PMID:10970744); (PMID:15299346); (PMID:19583966); (PMID:16714351)

Catalytic residues:
- Cys175 (Cys174 in PDB 1qlh chain A, CATH 3.90.180.10): metal ligand
- Ser49 (Ser48 in PDB 1qlh chain A, CATH 3.90.180.10): hydrogen bond acceptor, hydrogen bond donor, proton acceptor, proton donor, proton relay
- Cys47 (Cys46 in PDB 1qlh chain A, CATH 3.90.180.10): metal ligand
- His68 (His67 in PDB 1qlh chain A, CATH 3.90.180.10): metal ligand
- His52 (His51 in PDB 1qlh chain A, CATH 3.90.180.10): hydrogen bond acceptor, hydrogen bond donor, proton acceptor, proton donor, proton relay

The enzyme is alcohol dehydrogenase (class I) (EC 1.1.1.1), M-CSA entry 256. Reference protein:  (P00327) of Equus caballus (Horse).
Alcohol dehydrogenase is the enzyme responsible for the conversion of alcohol to acetaldehyde that occurs in the cytoplasm, one of the three routes whereby acetaldehyde can be formed from alcohol before it passes into the mitochondria for the completion of the breakdown process. As a result the enzyme plays a vital role in alcohol metabolism, and inability to process alcohol is most commonly caused by deficiency. This alcohol dehydrogenase is zinc-dependent and belongs to the class I zinc-containing ADH superfamily. Whilst this enzyme binds two zinc ions, only one of these is actively involved in catalysis. It has been noted that that many ADHs that lack a His at position 51 often have an analogous histidine at position 47 which can perform the same function (PMID:10970744), i.e. activating the Ser/Thr 48 for its catalytic function, also that the residue at position 48 is interchangeable between serine and threonine (acts as a general base to deprotonate the OH group of the alcohol substrate).
